Organism: Homo sapiens
Category: Drug Action

Compounds and other labels in the diagram
Malathion

Pathway: Malathion Drug Metabolism Action Pathway (PW144881)